Pathway figure: A hypothetical model for the role of EGF signalling and the UFD complex in ageing animals
Paper: EGF signalling activates the ubiquitin proteasome system to modulate C. elegans lifespan. Gang Liu, et al. EMBO J. 2011 Aug 3;30(15):2990-3003. PMC3160178, F8

Caption: A hypothetical model for the role of EGF signalling and the UFD complex in ageing animals. (A) Larvae maintain protein homoeostasis primarily via chaperones. In larvae, the primary function of the UPS is likely a combination of protein synthesis quality control (e.g. ERAD) and targeted destruction of specific regulatory proteins (e.g. cyclins). Small HSP proteins (brown trapezoid) prevent proteins from unfolding and keep unfolded or misfolded proteins from aggregating. (B) EGF switches adults towards maintaining protein homoeostasis via the UPS. As animals grow older, the number of unfolded and oxidized proteins increases, perhaps in response to a buildup in ROS over time. The EGF/Ras/MAPK pathway becomes activated, triggering a change in gene expression by the EOR-1 and EOR-2 transcription factors. Small HSP proteins are downregulated, resulting in a greater likelyhood that proteins will become unfolded and aggregate. In contrast, SKR-5 and other UPS-associated genes are upregulated, which target oxidized proteins (red elipse) for ubiquitination. In addition, the UFD complex recognizes multiple oligoubiquitinated proteins and adds additional ubiquitins. The resulting polyubiquitinated proteins (red elipse with yellow ubiquitins attached) are substrates for the 26S proteasome, which degrades them. Eventually, even this maintenance system becomes overwhelmed by the misfolded protein load in very old animals, or perhaps damaged itself, contributing to the animal's final decline.
